Pathway figure: Main components of the Hippo pathway and the current Hippo-targeted inhibitors discussed in this review
Paper: Targeting the Hippo Pathway for Breast Cancer Therapy. Liqing Wu, et al. Cancers (Basel). 2018 Nov;10(11):422. PMC6266939, Figure 1
Possible Homo sapiens genes, matched automatically to the figure's text: ILK, SAV1, RHO, AMOT, CDK1

Caption: Main components of the Hippo pathway and the current Hippo-targeted inhibitors discussed in this review. In mammals, the canonical Hippo pathway consists of four core components that function through phosphorylation: MST, SAV1, LATS, MOB1. Activated LATS phosphorylates YAP/TAZ, preventing them from entering the nucleus by anchoring them to 14-3-3 protein and/or promoting their degradation in the cytoplasm. This interrupts their interactions with the transcription factor TEAD family proteins, which subsequently inhibits cell proliferation and oncogenic transformation and induces apoptosis. Besides, current Hippo-targeted inhibitors discussed in this review, as well as their targets and major mechanisms, are shown in the figure.
